# E3 ubiquitin-protein ligase HUWE1
KEGG ortholog K10592
Symbol: HUWE1, MULE, ARF-BP1, TOM1
EC: 2.3.2.26

## Pathways
- Ubiquitin mediated proteolysis (map04120)
- Mitophagy - animal (map04137)

## Diseases
- X-linked syndromic intellectual developmental disorder (H00658)

## Functional classification
- KEGG Orthology (KO) > Brite Hierarchies > Protein families: genetic information processing > Ubiquitin system
- Enzymes > 2. Transferases > 2.3  Acyltransferases > 2.3.2  Aminoacyltransferases > 2.3.2.26  HECT-type E3 ubiquitin transferase
- Ubiquitin system > Ubiquitin ligases (E3) > HECT type E3

## Genes in model organisms
- Homo sapiens (human): HUWE1
- Mus musculus (house mouse): Huwe1
- Drosophila melanogaster (fruit fly): HUWE1
- Caenorhabditis elegans (nematode): eel-1
- Saccharomyces cerevisiae (budding yeast): TOM1
- Arabidopsis thaliana (thale cress): UPL1, UPL2
- Rattus norvegicus (rat): Huwe1
- Danio rerio (zebrafish): huwe1
- Schizosaccharomyces pombe (fission yeast): ptr1
- Oryza sativa japonica (Japanese rice): 4346522, 4352108

## Cross-references
- COG: COG5021

## References
- Parsons JL et al. Ubiquitin ligase ARF-BP1/Mule modulates base excision repair. EMBO J 28:3207-15 (2009) doi:10.1038/emboj.2009.243
- Bates PW and Vierstra RD. UPL1 and 2, two 405 kDa ubiquitin-protein ligases from Arabidopsis thaliana related to the HECT-domain protein family. Plant J 20:183-95 (1999) doi:10.1046/j.1365-313x.1999.00590.x
- Saleh A et al. TOM1p, a yeast hect-domain protein which mediates transcriptional regulation through the ADA/SAGA coactivator complexes. J Mol Biol 282:933-46 (1998) PMID:9753545
